COX7A1: pathway-derived functional interactions
Reactome functional interaction network. Organism: Homo sapiens.

COX7A1 inhibits (-) and is acted on by [activation, inhibition] HIGD1C.
COX7A1 is acted on by [activation] HIGD1A, HIGD2A, RAB5IF.
COX7A1 is acted on by [expression control] SP1.
COX7A1 is functionally linked, without direction, to [catalysis, inhibition] CYCS.
COX7A1 is functionally linked, without direction, to [same complex, same reaction, shared input] COX4I1, COX4I2, COX5A, COX6A1, COX6A2, COX6B1, COX6B2, COX6C, COX7B, COX7C, COX8A, COX8C, MT-CO1, MT-CO2, MT-CO3, NDUFA4.
COX7A1 is functionally linked, without direction, to [same complex, same reaction] COX5B.
COX7A1 is functionally linked, without direction, to [same reaction] COX7A2, COX7A2L.
COX7A1 is functionally linked, without direction, to [shared input] CMC1, COA1, COA3, COX14, SMIM20, SURF1.